# Oxidized reactive black 5
KEGG compound C16002

[Reactions]
- Reactive black 5 + Hydrogen peroxide <=> Oxidized reactive black 5 + 2 H2O (R07612, EC 1.11.1.16)

[Cross-references]
- PubChem: 47205313
- ChEBI: 80232
